Regulon: DAL81 regulon (part 1 of 2)
Species: Candida albicans SC5314
Database: YEASTRACT+
Systematic name: CR_01030W_A
Product: Dal81p
Targets: 4616 genes: 0 with DNA binding evidence, 4616 with expression evidence, 0 with both
Sign: positive means that the factor raises the gene's expression

Microarray analysis - WT vs TF Deletion (indirect evidence; PMID 22359502). Strain DAY185. Condition: Grown from overnight YPD cultures and inoculated into 50 ml Spider medium at OD 0.2 for 8 hours at 37°C with 220-rpm agitation. Transcription factor gene deletion. Genes positively regulated (7):
ZRT3, C3_01540W_A, CSR1, MET10, RBR2, YWP1, ZRT2

Microarray analysis - WT vs TF Deletion (indirect evidence; PMID 22359502). Strain DAY185. Condition: Grown from overnight YPD cultures and inoculated into 50 ml Spider medium at OD 0.2 for 8 hours at 37°C with 220-rpm agitation. Transcription factor gene deletion. Genes negatively regulated (43):
ADH1, ADH5, ALS3, C1_08350C_A, C1_11320C_A, C1_11850W_A, C1_12910W_A, C3_00170C_A, CHT3, CPH1, CPH2, CRH12, CZF1, ECE1, EXG2, GNP1, HGT6, HYR1, IFE2, IFF5, IFF8, IHD1, KRE1, PCK1, PGA15,
PGA16, PGA23, PGA31, PGA34, PGA37, PGA4, PGA46, PGA48, PGA5, PGA58, PIN3, PLB3, SAP2, SAP4, SAP5, SAP6, UME6, YHB1

RNA-seq analysis - WT vs TF Deletion (indirect evidence; PMID 40846842). Strain SC5314. Condition: Grown overnight in YPD (2% peptone, 1% yeast extract, 2% glucose) at 30 °C, washed, resuspended at OD600 0.2 in YNB + 1% CAA (1.7% yeast nitrogen base without amino acids, 0.5% ammonium sulfate, 1% Casamino Acids) at 30 °C, pH 4.5, with agitation on a rotary shaker and cultured to log phase. Transcription factor gene deletion. Genes negatively regulated (2333):
AAF1, AAH1, AAP1, ABC1, ABD1, ABP140, ACO2, ADA2, ADE6, ADH2, VIP1, AGA1, AGC1, AHP1, ALA1, ALG11, ALK2, ALK6, ALK8, ALR1, ALS2, ALS4, ALS5, ALS7, ALS9,
AMN1, AMO1, ANB1, ANP1, AOX2, APE3, APM1, APN2, APR1, APT1, AQY1, ARC1, ARG1, ARG11, ARG2, ARG3, ARG5,6, ARG8, ARG81, ARO1, ARO2, ARO3, ARO4, ARO8, ARP1,
ARP4, ARX1, ASC1, ASG1, ASH1, ASH2, ASM3, ASN1, ATF1, ATG1, ATM1, ATO1, ATO10, ATO6, ATS1, AUR1, AUT7, AVT1, AVT4, AXL1, BAS1, BAT21, BAT22, BCK1, BDF1,
BIO2, BIO32, BMS1, BMT4, BRE1, BRF1, BRN1, BTS1, BUD16, BUD21, BUD22, BUD23, BUD31, BUL1, BUR2, C1_00020C_A, C1_00030C_A, C1_00100C_A, C1_00160C_A, C1_00370W_A, NAA25, C1_00520W_A, C1_00540C_A, C1_00760W_A, ORC6,
C1_01090C_A, C1_01130W_A, C1_01150C_A, C1_01160C_A, C1_01180C_A, C1_01360C_A, HOT1, C1_01470W_A, C1_01510W_A, C1_01530C_A, C1_01750W_A, NRI2, C1_01910W_A, C1_01950C_A, C1_02020W_A, C1_02090C_A, C1_02330C_A, C1_02430C_A, C1_02450C_A, MNN43, C1_02770W_A, C1_02850W_A, C1_02900C_A, C1_02960C_A, C1_02970W_A,
C1_03040W_A, C1_03050W_A, C1_03240W_A, C1_03260W_A, C1_03370W_A, C1_03410W_A, C1_03460C_A, C1_03620C_A, C1_03790C_A, C1_03830C_A, C1_03840W_A, C1_03870C_A, CIS308, C1_03910C_A, C1_04040C_A, C1_04120C_A, C1_04180W_A, C1_04350C_A, C1_04470C_A, C1_04510W_A, C1_04530C_A, C1_04710C_A, C1_04720W_A, C1_04790W_A, C1_04800C_A,
C1_04840C_A, C1_04850C_A, C1_05120W_A, C1_05210C_A, C1_05220C_A, C1_05230W_A, C1_05330C_A, C1_05360C_A, C1_05380C_A, C1_05520W_A, C1_05540C_A, C1_05630C_A, C1_05650W_A, C1_05660C_A, C1_05690C_A, C1_05720W_A, C1_05730W_A, C1_05830W_A, C1_05890W_A, C1_05930C_A, C1_05990C_A, C1_06000W_A, QCR10, SKY1, C1_06220C_A,
C1_06300W_A, C1_06310W_A, C1_06340W_A, C1_06350W_A, C1_06380C_A, C1_06440C_A, C1_06470W_A, C1_06530C_A, C1_06540C_A, C1_06620C_A, C1_06640C_A, NAA20, C1_06660W_A, C1_06750W_A, C1_06760C_A, C1_06770W_A, C1_06800W_A, C1_06820W_A, C1_06830W_A, C1_06840C_A, C1_06860W_A, C1_06870C_A, C1_06890C_A, C1_07010W_A, C1_07050C_A,
C1_07090C_A, C1_07130C_A, C1_07150W_A, C1_07280C_A, C1_07480C_A, C1_07510W_A, C1_07570C_A, C1_07610C_A, C1_07660W_A, C1_07690C_A, C1_07790C_A, C1_07940W_A, C1_07950C_A, C1_07960W_A, C1_08110W_A, C1_08240C_A, C1_08440C_A, C1_08630W_A, PRP11, C1_08710W_A, C1_08820C_A, C1_08830C_A, C1_08840W_A, C1_08890C_A, PPR13,
C1_08960W_A, C1_08970W_A, C1_09040C_A, MNN47, C1_09300C_A, C1_09310C_A, C1_09320C_A, C1_09330W_A, C1_09350W_A, C1_09390W_A, C1_09430W_A, C1_09470C_A, C1_09500W_A, C1_09540W_A, C1_09550W_A, C1_09700W_A, C1_09710C_A, C1_09790C_A, C1_09810W_A, C1_09820C_A, C1_09840C_A, C1_09910C_A, C1_10060C_A, C1_10080W_A, C1_10110W_A,
C1_10120C_A, C1_10200C_A, C1_10250C_A, C1_10330C_A, C1_10350C_A, C1_10580C_A, C1_10590W_A, C1_10620W_A, C1_10880W_A, C1_10910C_A, C1_10920W_A, C1_10950C_A, C1_10970W_A, C1_11000C_A, C1_11020W_A, C1_11050W_A, C1_11080W_A, C1_11100W_A, C1_11110C_A, C1_11160C_A, C1_11300C_A, C1_11370C_A, C1_11410C_A, C1_11430W_A, C1_11560C_A,
C1_11570W_A, CIS312, C1_11740W_A, C1_11780W_A, C1_11790W_A, C1_11900C_A, C1_11910W_A, CWP419, C1_12040W_A, C1_12090C_A, C1_12110C_A, C1_12140W_A, C1_12350W_A, C1_12370W_A, C1_12440W_A, C1_12480W_A, C1_12540W_A, C1_12570C_A, C1_12630C_A, C1_12670C_A, C1_12680W_A, C1_12750C_A, C1_12760W_A, C1_12800W_A, C1_12820C_A,
C1_12910W_A, C1_12930C_A, C1_12940C_A, C1_12950W_A, C1_12980W_A, C1_12990W_A, C1_13000W_A, C1_13030C_A, C1_13040C_A, C1_13240W_A, C1_13250W_A, CGA1, C1_13330C_A, C1_13370W_A, C1_13380W_A, C1_13390W_A, C1_13720W_A, C1_13750C_A, C1_13810W_A, C1_13820C_A, C1_14020W_A, C1_14050C_A, C1_14080W_A, C1_14160W_A, C1_14180W_A,
C1_14270W_A, C1_14320C_A, C1_14330W_A, AEP3, LSM5, C1_14470W_A, C1_14480W_A, C1_14520W_A, C1_14530W_A, C1_14560C_A, C1_14580C_A, C2_00090W_A, C2_00110W_A, HMA1, C2_00180C_A, PRP18, C2_00220C_A, C2_00230W_A, C2_00280C_A, C2_00350W_A, C2_00390C_A, C2_00410C_A, C2_00620C_A, C2_00630C_A, C2_00650W_A,
C2_00690W_A, C2_00790C_A, C2_00810C_A, C2_00820W_A, RSC4, C2_00840W_A, C2_00860C_A, C2_00870W_A, C2_01050W_A, C2_01060C_A, C2_01070W_A, C2_01160W_A, C2_01220W_A, C2_01240C_A, NRI1, C2_01490C_A, C2_01510C_A, C2_01540W_A, C2_01570W_A, C2_01720C_A, C2_01730W_A, C2_01750C_A, C2_01800W_A, C2_01820C_A, C2_01910W_A,
C2_02080W_A, C2_02110C_A, C2_02120W_A, C2_02130C_A, C2_02140C_A, C2_02150C_A, C2_02170W_A, ZRT3, C2_02230C_A, C2_02260W_A, C2_02360C_A, C2_02530W_A, C2_02540W_A, C2_02570W_A, C2_02630W_A, BNA32, C2_02710C_A, C2_02750C_A, MUD2, C2_02820C_A, ERI1, C2_02910W_A, C2_02920W_A, C2_02930C_A, BNA31,
C2_02960C_A, C2_03000C_A, C2_03130W_A, C2_03550C_A, C2_03560C_A, MNN42, C2_03700W_A, MNN41, C2_03830W_A, SMX2, C2_04080W_A, C2_04120C_A, TIF33, C2_04400W_A, C2_04520C_A, C2_04570W_A, C2_04700C_A, C2_04730W_A, C2_04780W_A, C2_04820W_A, C2_04830W_A, C2_05020W_A, C2_05050C_A, C2_05080C_A, C2_05160C_A,
C2_05170W_A, C2_05220C_A, C2_05270W_A, C2_05310C_A, C2_05380W_A, C2_05390C_A, C2_05410W_A, C2_05420C_A, C2_05490W_A, C2_05520W_A, C2_05530C_A, SNP1, C2_05600W_A, C2_05640W_A, C2_05670C_A, C2_05710C_A, C2_05750W_A, C2_05810W_A, C2_05820W_A, C2_05830C_A, C2_05840W_A, C2_05870W_A, C2_05900W_A, C2_05960C_A, C2_05980C_A,
C2_06080C_A, C2_06120C_A, C2_06260W_A, C2_06400C_A, C2_06410W_A, C2_06480W_A, C2_06520C_A, C2_06530W_A, C2_06650C_A, C2_06660W_A, C2_06750C_A, C2_06850W_A, C2_06920C_A, C2_06930C_A, C2_07000W_A, C2_07020C_A, C2_07040W_A, HSH49, SNF12, C2_07110C_A, C2_07240C_A, C2_07250C_A, C2_07270W_A, C2_07280W_A, C2_07290W_A,
C2_07360W_A, C2_07370W_A, C2_07410W_A, NAM8, C2_07580W_A, C2_07680W_A, C2_07760W_A, C2_07860W_A, C2_07870C_A, C2_07910C_A, C2_07920W_A, C2_08090W_A, C2_08180C_A, C2_08200W_A, C2_08260W_A, C2_08320C_A, C2_08520C_A, C2_08530C_A, C2_08580W_A, C2_08750W_A, C2_08840W_A, C2_09000C_A, C2_09160W_A, C2_09180W_A, C2_09310C_A,
PPR11, RHA1, C2_09500W_A, C2_09550C_A, C2_09570C_A, C2_09630C_A, C2_09660W_A, C2_09800C_A, C2_09870W_A, C2_09880C_A, C2_09920W_A, C2_09970C_A, PPR7, ECS1, MET32, MIG2, C2_10630W_A, C2_10680W_A, C2_10730W_A, C2_10740C_A, ORC2, C2_10790C_A, C2_10800W_A, C2_10810W_A, C2_10820C_A,
C2_10830W_A, C2_10870W_A, C3_00010C_A, C3_00050C_A, C3_00100W_A, C3_00160C_A, C3_00190W_A, C3_00270C_A, C3_00300W_A, C3_00310C_A, C3_00360W_A, C3_00390W_A, C3_00410C_A, C3_00420W_A, C3_00500C_A, C3_00510W_A, C3_00530C_A, C3_00570C_A, C3_00590W_A, C3_00660W_A, C3_00840C_A, C3_00910W_A, C3_00950C_A, MNE1, C3_01150C_A,
C3_01180C_A, C3_01280W_A, C3_01310W_A, C3_01340W_A, C3_01430W_A, C3_01440C_A, C3_01520C_A, C3_01540W_A, C3_01560W_A, C3_01620W_A, SCM3, C3_01780C_A, C3_01850W_A, C3_01900C_A, C3_02020W_A, C3_02040C_A, C3_02060W_A, C3_02070C_A, C3_02080W_A, C3_02180C_A, C3_02200W_A, C3_02260C_A, C3_02350W_A, C3_02360C_A, C3_02390W_A,
C3_02630C_A, C3_02660W_A, C3_02670W_A, C3_02750W_A, C3_02760C_A, C3_02840W_A, C3_02850C_A, C3_02910W_A, C3_02980C_A, C3_03070W_A, C3_03110W_A, MSL5, C3_03310C_A, C3_03330C_A, C3_03370C_A, C3_03670W_A, C3_03690W_A, C3_03740W_A, C3_03830W_A, C3_03840C_A, C3_03860W_A, C3_03920W_A, C3_03980C_A, C3_04040W_A, C3_04120C_A,
C3_04170W_A, C3_04230W_A, C3_04350C_A, C3_04370C_A, SNU13, C3_04510W_A, C3_05140C_A, C3_05160C_A, C3_05320W_A, C3_05460W_A, C3_05540C_A, C3_05750C_A, C3_05800W_A, C3_05820W_A, C3_05840W_A, C3_05860C_A, C3_05900W_A, C3_05940C_A, C3_05950W_A, C3_06040W_A, C3_06110C_A, C3_06140W_A, C3_06150W_A, C3_06160C_A, C3_06170C_A,
C3_06260C_A, C3_06350W_A, C3_06370C_A, C3_06390W_A, C3_06420C_A, C3_06440W_A, C3_06530W_A, C3_06600C_A, C3_06760W_A, C3_06830C_A, C3_06920W_A, C3_06950W_A, C3_06970W_A, C3_07070C_A, C3_07130W_A, C3_07240W_A, C3_07280C_A, C3_07290W_A, C3_07370W_A, C3_07400W_A, C3_07420W_A, PRP19, C3_07550C_A, C3_07570C_A, C3_07580W_A,
C3_07590W_A, C3_07600W_A, C3_07630C_A, C3_07650C_A, RAD4, C3_07670W_A, C3_07690C_A, C3_07700W_A, C3_07760C_A, C3_07800C_A, C3_07880C_A, C3_07920W_A, C3_07930C_A, C4_00030C_A, C4_00080C_A, C4_00100C_A, C4_00170W_A, C4_00230W_A, C4_00290C_A, C4_00380W_A, C4_00390W_A, C4_00460C_A, C4_00490W_A, C4_00530C_A, C4_00580W_A,
C4_00660W_A, C4_00690C_A, C4_00700C_A, C4_00740W_A, C4_00750C_A, C4_00770C_A, C4_00810C_A, C4_00880W_A, C4_00940W_A, SMF11, C4_01090C_A, C4_01280C_A, C4_01340W_A, C4_01470W_A, C4_01500W_A, C4_01560C_A, C4_01570C_A, C4_01580C_A, C4_01590C_A, C4_01600C_A, C4_01610C_A, C4_01620C_A, C4_01630C_A, C4_01640C_A, C4_01650C_A,
C4_01730C_A, C4_01780C_A, C4_01820C_A, C4_01930C_A, C4_02080W_A, C4_02090C_A, C4_02170C_A, C4_02190C_A, C4_02200C_A, C4_02210W_A, HQD2, C4_02260C_A, C4_02340W_A, C4_02430W_A, C4_02580W_A, SLX4, C4_02650C_A, C4_02660W_A, C4_02680C_A, C4_02720C_A, C4_02740W_A, C4_02820W_A, C4_02850W_A, C4_02880C_A, C4_03040W_A,
C4_03050C_A, C4_03140C_A, C4_03150W_A, C4_03160C_A, C4_03170W_A, C4_03190W_A, C4_03230C_A, C4_03310C_A, C4_03490C_A, C4_03580W_A, C4_03710C_A, C4_03730C_A, C4_03740W_A, C4_03830W_A, C4_03850W_A, C4_03930C_A, C4_03950C_A, C4_03960W_A, C4_04110W_A, C4_04190C_A, C4_04200C_A, C4_04230W_A, C4_04270W_A, C4_04390W_A, C4_04400C_A,
C4_04490C_A, C4_04500C_A, C4_04520W_A, C4_04630C_A, C4_04650W_A, C4_04810C_A, C4_04920W_A, C4_04950W_A, C4_04990C_A, C4_05000W_A, C4_05010W_A, HUB1, C4_05160C_A, C4_05180C_A, C4_05230C_A, C4_05260W_A, C4_05310W_A, C4_05330C_A, C4_05400C_A, C4_05440C_A, C4_05580C_A, C4_05620C_A, C4_05630W_A, C4_05640C_A, C4_05650W_A,
C4_05730W_A, C4_05860W_A, C4_05870C_A, C4_05900C_A, C4_05970W_A, C4_05980C_A, MZT1, C4_06090C_A, C4_06170C_A, C4_06180C_A, C4_06210C_A, C4_06290W_A, C4_06360C_A, C4_06370C_A, SYF1, C4_06420W_A, C4_06450W_A, C4_06470W_A, C4_06620C_A, C4_06670W_A, C4_06680C_A, C4_06710W_A, C4_06790W_A, RVB1, C4_06840W_A,
C4_06850C_A, C4_06940C_A, C4_06950W_A, C4_06960W_A, C4_07060W_A, BRR2, C4_07130W_A, C4_07140W_A, C4_07150W_A, C4_07160W_A, C4_07170C_A, C4_07240W_A, C5_00030W_A, C5_00040C_A, C5_00050W_A, C5_00060C_A, C5_00080C_A, C5_00120W_A, C5_00130C_A, C5_00140C_A, C5_00150C_A, C5_00160W_A, C5_00250C_A, C5_00260W_A, C5_00280C_A,
C5_00310C_A, C5_00320W_A, C5_00350C_A, C5_00380W_A, DNF2, C5_00600C_A, C5_00620W_A, C5_00780C_A, C5_00800C_A, C5_00820W_A, C5_00840W_A, C5_00850C_A, C5_00920W_A, SET5, C5_01000C_A, C5_01020C_A, C5_01040W_A, C5_01090C_A, C5_01110W_A, C5_01150C_A, C5_01160C_A, C5_01170W_A, C5_01200W_A, C5_01260W_A, C5_01300C_A,
C5_01310W_A, C5_01420W_A, C5_01430C_A, C5_01470C_A, C5_01540W_A, C5_01550C_A, C5_01560C_A, C5_01610W_A, C5_01710C_A, C5_01730W_A, C5_01870W_A, C5_01890W_A, C5_01900C_A, C5_01930W_A, RIB2, C5_01960C_A, C5_01980C_A, C5_02010C_A, C5_02020C_A, C5_02060W_A, C5_02070C_A, C5_02110W_A, C5_02130W_A, C5_02200W_A, C5_02210W_A,
C5_02280C_A, C5_02310C_A, C5_02320C_A, C5_02330W_A, C5_02350C_A, C5_02400W_A, C5_02410C_A, BUD32, C5_02480W_A, C5_02590C_A, C5_02620C_A, C5_02660C_A, C5_02730C_A, C5_02740W_A, C5_02780W_A, C5_02810W_A, C5_02820C_A, C5_02850W_A, C5_02980C_A, C5_02990W_A, C5_03000C_A, SNU66, C5_03030W_A, C5_03040W_A, RUT1,
C5_03110C_A, C5_03260C_A, C5_03290C_A, C5_03370C_A, LSM7, C5_03410C_A, C5_03440W_A, C5_03460C_A, C5_03470C_A, C5_03480C_A, C5_03510C_A, C5_03520W_A, C5_03530C_A, C5_03550W_A, C5_03560W_A, C5_03630C_A, C5_03640W_A, C5_03670C_A, C5_03690W_A, C5_03700C_A, C5_03710C_A, C5_03740W_A, C5_03800W_A, C5_03840W_A, C5_03850W_A,
C5_03880C_A, C5_03910C_A, C5_03920C_A, C5_03970W_A, C5_04010C_A, C5_04030W_A, CWC25, C5_04120C_A, C5_04150C_A, C5_04290C_A, C5_04330W_A, C5_04340W_A, C5_04350C_A, C5_04480C_A, CSU57, C5_04610W_A, SPT4, C5_04710W_A, C5_04770W_A, C5_04790C_A, C5_04840C_A, C5_04850W_A, C5_04860C_A, C5_04900C_A, C5_04910W_A,
C5_04980W_A, C5_04990W_A, C5_05000C_A, C5_05010W_A, C5_05060C_A, MSS2, C5_05130C_A, C5_05140W_A, C5_05150C_A, C5_05250C_A, C5_05270C_A, C5_05340W_A, C5_05350W_A, C5_05460C_A, C5_05510C_A, C6_00080C_A, C6_00090W_A, C6_00260W_A, C6_00290W_A, C6_00380C_A, C6_00520W_A, SME1, C6_00630W_A, C6_00640C_A, C6_00690W_A,
C6_01040C_A, C6_01120C_A, C6_01130W_A, C6_01330C_A, C6_01350W_A, C6_01360W_A, C6_01420C_A, C6_01520W_A, PMP1, C6_01540C_A, C6_01550C_A, C6_01890C_A, C6_01920C_A, C6_01950C_A, C6_02230W_A, C6_02250W_A, C6_02290C_A, C6_02350C_A, C6_02380W_A, C6_02390W_A, C6_02400W_A, C6_02420W_A, C6_02430W_A, C6_02480W_A, C6_02540C_A,
C6_02650C_A, C6_02660C_A, C6_02690C_A, C6_02800W_A, C6_02810C_A, C6_02900C_A, C6_02940C_A, C6_02950C_A, C6_02960W_A, C6_03110C_A, C6_03180C_A, EMF1, C6_03210C_A, C6_03220W_A, C6_03320W_A, C6_03330C_A, C6_03360C_A, C6_03380W_A, C6_03390W_A, C6_03440W_A, C6_03460W_A, C6_03530C_A, C6_03540W_A, C6_03550C_A, C6_03800C_A,
PHO80, C6_03910C_A, C6_04080W_A, C6_04180W_A, C6_04190C_A, C6_04230W_A, C6_04240W_A, C6_04260C_A, C6_04300W_A, C6_04320C_A, C6_04440C_A, C6_04450W_A, C6_04510C_A, C6_04530C_A, C6_04650W_A, C7_00010C_A, C7_00030W_A, C7_00040C_A, C7_00070C_A, C7_00130W_A, C7_00140C_A, C7_00150W_A, C7_00160C_A, C7_00200W_A, C7_00210C_A,
C7_00220W_A, C7_00240W_A, C7_00250C_A, C7_00270W_A, C7_00330C_A, C7_00430W_A, C7_00450C_A, C7_00460W_A, C7_00490C_A, C7_00500W_A, CTR9, C7_00590W_A, C7_00600C_A, C7_00680W_A, C7_00770W_A, C7_00780W_A, C7_00810W_A, C7_00830C_A, C7_00840C_A, C7_00850W_A, C7_01000C_A, C7_01010W_A, C7_01020C_A, C7_01030C_A, C7_01040C_A,
C7_01150W_A, C7_01170C_A, MDM12, C7_01190W_A, C7_01210C_A, C7_01260W_A, C7_01270C_A, C7_01280C_A, C7_01350C_A, FMP28, QCE1, C7_01390W_A, C7_01400C_A, C7_01430C_A, C7_01440W_A, SPC72, C7_01490W_A, C7_01570C_A, C7_01650W_A, C7_01660C_A, C7_01670W_A, C7_01680C_A, C7_01690W_A, C7_01720W_A, NSL1,
C7_01880C_A, C7_01910C_A, C7_01930C_A, C7_01940C_A, C7_01950W_A, C7_01990C_A, C7_02010C_A, C7_02080W_A, C7_02090C_A, C7_02100W_A, C7_02110W_A, C7_02120C_A, C7_02140W_A, C7_02160W_A, C7_02170C_A, C7_02340C_A, C7_02350C_A, C7_02360W_A, C7_02460C_A, LSM4, C7_02550C_A, C7_02560W_A, C7_02600C_A, C7_02610C_A, C7_02660C_A,
EPT1, C7_02780W_A, DOA10, C7_02930C_A, C7_02960C_A, C7_03000C_A, SAP190, C7_03030W_A, C7_03140W_A, C7_03200C_A, C7_03210W_A, C7_03230C_A, C7_03260C_A, C7_03270W_A, C7_03310W_A, C7_03350C_A, C7_03400C_A, C7_03500W_A, C7_03550C_A, C7_03560W_A, C7_03580C_A, C7_03590C_A, SDD3, C7_03620C_A, C7_03650W_A,
C7_03660C_A, C7_03680W_A, C7_03690W_A, C7_03730C_A, C7_03840W_A, C7_03850W_A, C7_03880C_A, C7_03970C_A, C7_03990C_A, C7_04090C_A, C7_04140C_A, C7_04150W_A, C7_04160W_A, C7_04200C_A, SYF2, C7_04320W_A, C7_04340C_A, CAC2, CAG1, CAM1-1, CAN1, CAP1, CAS5, CAT8, CCC1,
CCC2, CCW14, CDC34, CDC43, CDC45, CDC46, CDC6, CDC60, CDR1, CDR2, CDR3, CEF1, CEF3, CEM1, CFL1, CFL4, CGR1, CGT1, CHR1, CHT1, CHT3, CIC1, CKA2, CKB1, CKB2,
CKS1, CLB4, CLG1, CLN3, CMK1, CM_00240W, CM_00250W, CM_00340W, CNB1, CNH1, CNS1, CNT, COB, COI1, COX1, CPA1, CPA2, CPP1, CPY1, CRH12, CRK1, CRZ1, CRZ2, CR_00010C_A, CR_00040C_A,
NGS1, CR_00230W_A, CR_00270C_A, CR_00340C_A, CR_00430C_A, CR_00460C_A, VHR1, CR_00660W_A, CR_00670C_A, CR_00710C_A, CR_00720W_A, CR_00810W_A, CR_00820C_A, CR_00830W_A, CR_00840C_A, CR_00890C_A, CR_01070W_A, CR_01260W_A, CR_01380W_A, CR_01410C_A, CR_01420W_A, CR_01440C_A, CR_01510C_A, CR_01530C_A, CR_01550C_A,
CR_01560W_A, CR_01570W_A, CR_01600C_A, ACU1, PRP24, CR_01710W_A, CR_01780W_A, CR_01950W_A, CR_02030C_A, CR_02060W_A, CR_02320W_A, CR_02420W_A, CR_02430C_A, CR_02440W_A, CR_02460W_A, CR_02550C_A, CR_02590C_A, NUE1, CR_02610C_A, CR_02660C_A, CR_02700W_A, CR_02890C_A, ATG13, CR_02940C_A, CR_02970C_A,
CR_03160W_A, CR_03180W_A, CR_03200C_A, CR_03230W_A, VHT1, CR_03300C_A, CR_03310C_A, CR_03340C_A, CR_03360W_A, CR_03430W_A, CR_03440W_A, CR_03540W_A, CR_03580C_A, CR_03590C_A, CR_03660C_A, CR_03710C_A, CR_03760W_A, CR_03780C_A, CR_03840C_A, CR_03940W_A, CR_03950W_A, CR_03980W_A, CR_04110W_A, CR_04150W_A, CR_04160C_A,
CR_04170W_A, CR_04220C_A, CR_04240C_A, CR_04270C_A, CR_04300W_A, CR_04310C_A, CR_04330W_A, CR_04370W_A, CR_04500C_A, CR_04560C_A, CR_04600W_A, CR_04610C_A, CR_04710W_A, CR_04750W_A, CR_04820W_A, CR_04920W_A, CR_05140W_A, CR_05210W_A, CR_05330W_A, CR_05550C_A, CR_05560W_A, CR_05640C_A, CR_05800C_A, VPS75, CR_05910W_A,
CR_06040W_A, CR_06060W_A, CR_06140W_A, CR_06190C_A, CR_06200C_A, CR_06210C_A, CR_06220C_A, CR_06230W_A, CR_06330C_A, CR_06450W_A, CR_06500C_A, CR_06520C_A, CR_06550C_A, CR_06570C_A, CR_06580W_A, CR_06630W_A, CR_06650C_A, CR_06680C_A, CR_06770C_A, CR_06790C_A, CR_06840W_A, CR_06970C_A, CR_06980W_A, CR_07020W_A, CR_07030C_A,
CR_07080W_A, CR_07200W_A, CR_07300W_A, CR_07310W_A, SMB1, FUN30, CR_07640C_A, CR_07660C_A, CR_07670W_A, CR_07690W_A, CR_07740W_A, DBP6, CR_07820W_A, CR_07940W_A, CR_08000C_A, CR_08080W_A, CR_08110W_A, CR_08140W_A, CR_08170C_A, CR_08280W_A, CR_08330W_A, CR_08410W_A, CR_08470W_A, CR_08480C_A, CR_08500W_A,
CR_08520C_A, CR_08580C_A, CR_08590W_A, CR_08620C_A, CR_08680C_A, CR_08720W_A, CR_08830W_A, CR_08880C_A, CR_08940W_A, CR_09010C_A, CR_09100C_A, CR_09310W_A, CR_09460C_A, PRP4, CR_09610C_A, CR_09640C_A, CR_09660W_A, CR_09740W_A, CR_09800C_A, CR_09830W_A, CR_10120C_A, CR_10170C_A, CR_10180W_A, CR_10260W_A, CR_10310W_A,
PPP1, CR_10400W_A, CR_10410C_A, CR_10430C_A, CR_10440W_A, CR_10460W_A, CR_10470C_A, BPL1, CR_10630W_A, CR_10640W_A, CR_10730C_A, CSM1, CR_10750C_A, SMD1, CR_10830C_A, CSI2, CTA24, CTA4, CTA7, CTF8, CTP1, CTR1, CUP2, CUP9, CWC22,
CWH8, CYB2, CYB5, CYC3, CYM1, CYP1, CYS3, CYS4, DAD4, DAG7, DAL1, DAL5, DAL52, DAL7, DAL8, DAL9, DAO2, DBP2, DBP3, DBP7, DBP8, DBR1, DCC1, DCR1, DED1,
DED81, DEF1, DEM1, DFR1, DIM1, DIP2, DLD1, DLD2, DNA2, DOT4, DOT6, DPM3, DQD1, DRE2, DRG1, DRS1, DSE1, DUN1, DUO1, DUR1,2, DUR3, DUR4, DUS4, EAF3, EBP7,
ECM1, ECM15, ECM18, ECM22, ECM3, ECM39, ECM42, EDC3, EFB1, EFH1, EFT2, EHT1, EIF4E, ELA1, ELC1, ELF1, ELP3, ENA2, ENA21, ENG1, ENP1, ENP2, EPL1, ERB1, ERD1,
ERF1, ERG11, ERG12, ERG2, ERG25, ERG5, ERO1, ESS1, EST1, EXM2, EXO1, FAA2, FAD3, FAL1, FAV3, FCY2, FCY21, FCY23, FEN1, FET31, FET33, FET34, FET99, FGR10, FGR14,
FGR2, FGR22, FGR23, FGR27, FGR28, FGR39, FGR41, FGR42, FGR50, FHL1, FIG1, FLC1, FLO8, FLO9, FLU1, FMO1, FMP45, FMT1, FRE10, FRE9, FRP5, FRP6, FRS1, FRS2, FTR1,
FTR2, FUN12, FUR1, FYV5, GAL1, GAL102, GAL7, GAP1, GAP4, GAP5, GAP6, GAR1, GAT1, GCD1, GCD11, GCD2, GCD6, GCD7, GCN3, GCN4, GCR3, GCS1, GDA1, GDH3, GDS1,
GDT1, GIR2, GIS2, GLE1, GLE2, GLN1, GLN3, GLN4, GLO2, GOA1, GOR1, GPD1, GPD2, GPT1, GRF10, GRP1, GRS1, GRX1, GSC1, GSL1, GSP1, GST2, GST3, GTR1, GTT1,
GTT13, GUA1, GUK1, GUS1, GUT2, GYP5, GYP8, GZF3, HAK1, HAL9, HAM1, HAP2, HAP31, HAP43, HAS1, HBR1, HBR3, HCA4, HCM1, HDA1, HEM1, HEM3, HEX1, HFL1, HFL2,
HGH1, HGT12, HGT14, HGT2, HGT7, HGT8, HHF22, HHO1, HIP1, HIS1, HIS3, HIS4, HIS5, HIS7, HIT1, HMT1, HNM1, HNT2, HOM2, HOM3, HOM6, HPT1, HSP12, HSP30, HSX11,
HTA1, HTA3, HTB1, HTS1, HUT1, HXT5, HYR3, HYR4, HYS2, IDH1, IDH2, IDI1, IDP1, IFD6, IFE1, IFF3, IFF8, IFF9, IFG3, IFH1, IFM3, IFR1, ILS1, ILV1, ILV2,
ILV3, ILV5, ILV6, IME2, IMG2, IMH3, IML1, IMP1, IMP2, IMP4, IPT1, ISU1, ISW2, ISY1, JEN1, JIP5, KAP120, KAR4, KCH1, KCS1, KRE1, KRE30, KRE6, KRR1, KRS1,
KTI11, KTI12, KTR4, LAC1, LAS1, LEA1, LEU1, LEU3, LEU4, LEU42, LHP1, LIG1, LIP1, LIP10, LIP5, LIP9, LRG1, LSM6, LTV1, LYS1, LYS12, LYS14, LYS2, LYS21, LYS22,
LYS4, LYS9, MAC1, MAK16, MAK21, MAK5, MAM33, MAS2, MCM3, MCU1, MDM10, MDN1, MDR1, MEC1, MEC3, MED11, MED14, MED20, MED22, MED7, MED8, MED9, MEP1, MES1, MET18,
MET28, MEU1, MEX67, MFG1, MIG1, MIS12, MIT1, MLH3, MLT1, MNN1, MNN11, MNN14, MNN15, MNN22, MNN23, MNN4, MNN45, MNT2, MNT3, MOH1, MP65, MPP10, C5_01700W_A, MRP17, MRP2,
MRPL3, MRR1, MRS4, MRT4, MRV1, MRV8, MSK1, MSS116, MSU1, MSW1, MTG1, MTG2, MTLA1, MTO1, MTR10, MTR2, MUP1, NAG1, NAG3, NAG4, NAM7, NAN1, NAP1, NAR1, NBP2,
NBP35, NCB2, NCE103, NCS2, NDT80, NEP1, NHP2, NHP6A, NIK1, NIP1, NIP7, NIT3, NMA111, NMD3, NMD5, NOC2, NOC4, NOG1, NOG2, NOP1, NOP10, NOP13, NOP14, NOP15, NOP4,
NOP5, NOP6, NOP8, NOT3, NPL3, NRG1, NRP1, NSA1, NSA2, NTF2, NTG1, NUP188, NUP49, NUP84, NUP85, OAC1, OBPA, OBPALPHA, OCA1, OFD1, OGG1, OLE2, OP4, OPT1, OPT2,
OPT3, OPY2, ORC4, OYE32, PAM16, PAM18, PAN3, PAP1, PAPALPHA, PCL1, PCL2, PCL5, PDE1, PDE2, PEA2, PEL1, PES1, PET127, PET9, PGA14, PGA15, PGA17, PGA25, PGA27, PGA34,
PGA38, PGA41, PGA42, PGA46, PGA52, PGA55, PGA56, PGA57, PGA6, PGA62, PHO84, PHO87, PHR3, PIF1, PIR1, PLB2, PLB4.5, PMA1, PMI1, PMR1, PNC1, PNG2, POL5, POL93, POM152,
POP3, POP4, POX18, PPR1, PPT2, PPZ1, PRN1, PRN3, PRO1, PRO2, PRP22, PRP3, PRP39, PRP42, PRP45, PRP5, PRP8, PRS1, PRS5, PRT1, PRY1, PSF2, PSF3, PSO2, PST2,
PTC2, PTC8, PTH1, PTH2, PTP1, PUS4, PUS7, PUT3, PWP1, PWP2, PYC2, PZF1, QDR1, QDR2, QDR3, RAD10, RAD51, RAS2, RAT1, RBE1, RBF1, RBR1, RBR3, RBT7, RCA1,
RFC3, RCH1, RCL1, RCY1, REI1, RER2, REX2, REX3, RFC2, RFC4, RFG1, RGS2, RHB1, RHD1, RHD2, RHR2, RIA1, RIB4, RIM2, RIM8, RIO2, RIT1, RIX7, RLI1, RLM1,
RLP24, RMP1, RMS1, RMT2, RNH1, RNH35, RNR3, ROA1, ROD1, ROT1, RPA12, RPA135, RPA190, RPA34, RPB11, RPB4, RPB8, RPC10, RPC11, RPC19, RPC31, RPC40, RPC53, RPF1, RPF2,
RPG1A, RPL10, RPL10A, RPL11, RPL12, RPL13, RPL14, RPL16A, RPL17B, RPL19A, RPL2, RPL20B, RPL21A, RPL23A, RPL24A, RPL25, RPL27A, RPL28, RPL29, RPL3, RPL30, RPL32, RPL35, RPL37B, RPL38,
RPL39, RPL40B, RPL42, RPL43A, RPL4B, RPL5, RPL6, RPL7, RPL82, RPL8B, RPL9B, RPN4, RPO26, RPO41, RPP0, RPP1, RPP1A, RPP1B, RPP2A, RPP2B, RPR2, RPS1, RPS10, RPS12, RPS13,
RPS14B, RPS15, RPS16A, RPS17B, RPS18, RPS19A, RPS20, RPS21, RPS21B, RPS22A, RPS23A, RPS24, RPS25B, RPS26A, RPS27, RPS27A, RPS28B, RPS3, RPS30, RPS4A, RPS5, RPS6A, RPS7A, RPS8A, RPS9B,
RRN11, RRN3, RRP15, RRP42, RRP6, RRP8, RRP9, RRS1, RSM22, RTA2, RTA3, RTF1, RTG3, RVB2, SAM2, SAM35, SAM4, SAM50, SAP1, SAP10, SAP2, SAP3, SAP4, SAP7, SAP98,
SAP99, SAS10, SAS3, SCH9, SCP1, SCW11, SCW4, SDA1, SDC1, SDH4, SEC14, SEF1, SEN15, SEN2, SEO1, SER1, SER2, SER33, SET2, SET6, SFI1, SFL1, SFP1, SGD1, SHA3,
SHM1, SIK1, SIM1, SIR2, SIT1, SKN2, SKN7, SLF1, SLN1, SLP2, SLU7, SLY41, SMC4, SMC6, SMD2, SMD3, SMM1, SMP3, SMX4, SNG3, SNM1, SNQ2, SNU114, SOD3, SOF1,
SOK1, SPB1, SPB4, SPC34, SPE1, SPE2, SPE3, SPO1, SPO75, SPR28, SPT6, SRP40, SRR1, SSB1, SSF1, SSK1, SSR1, SST2, SSU1, SSU72, SSZ1, STE18, STE50, STN1, STP1,
